A KEGG ortholog group

## Functional classification
  KEGG Orthology (KO) > Not Included in Pathway or Brite > Unclassified: metabolism > Glycan metabolism

Name of this ortholog: cellulose synthase operon protein B
KEGG ortholog K20541
Symbol: bcsB

## Genes in model organisms
  Escherichia coli K-12 MG1655: bcsB

## Cross-references
  TC: 4.D.3.1.6

## References
  Zogaj X et al. The multicellular morphotypes of Salmonella typhimurium and Escherichia coli produce cellulose as the second component of the extracellular matrix. Mol Microbiol 39:1452-63 (2001) PMID:11260463
